Organism: Homo sapiens

Subunits:
Actin-like protein 6A (ACTL6A, UniProt O96019). Involved in transcriptional activation and repression of select genes by chromatin remodeling (alteration of DNA-nucleosome topology). Required for maximal ATPase activity of SMARCA4/BRG1/BAF190A and for association of the SMARCA4/BRG1/BAF190A containing remodeling complex BAF with chromatin/nuclear matrix. Belongs to the neural progenitors-specific chromatin remodeling complex (npBAF complex) and is required for the proliferation of neural progenitors. During neural development a switch from a stem/progenitor to a post-mitotic chromatin remodeling mechanism occurs as neurons exit the cell cycle and become committed to their adult state. The transition from proliferating neural stem/progenitor cells to post-mitotic neurons requires a switch in subunit composition of the npBAF and nBAF complexes. As neural progenitors exit mitosis and differentiate into neurons, npBAF complexes which contain ACTL6A/BAF53A and PHF10/BAF45A, are exchanged for homologous alternative ACTL6B/BAF53B and DPF1/BAF45B or DPF3/BAF45C subunits in neuron-specific complexes (nBAF). The npBAF complex is essential for the self-renewal/proliferative capacity of the multipotent neural stem cells. The nBAF complex along with CREST plays a role regulating the activity of genes essential for dendrite growth (By similarity). Component of the NuA4 histone acetyltransferase (HAT) complex which is involved in transcriptional activation of select genes principally by acetylation of nucleosomal histones H4 and H2A. This modification may both alter nucleosome - DNA interactions and promote interaction of the modified histones with other proteins which positively regulate transcription. This complex may be required for the activation of transcriptional programs associated with oncogene and proto-oncogene mediated growth induction, tumor suppressor mediated growth arrest and replicative senescence, apoptosis, and DNA repair. NuA4 may also play a direct role in DNA repair when recruited to sites of DNA damage. Putative core component of the chromatin remodeling INO80 complex which is involved in transcriptional regulation, DNA replication and probably DNA repair.
AT-rich interactive domain-containing protein 1A (ARID1A, UniProt O14497). Involved in transcriptional activation and repression of select genes by chromatin remodeling (alteration of DNA-nucleosome topology). Binds DNA non-specifically. Belongs to the neural progenitors-specific chromatin remodeling complex (npBAF complex) and the neuron-specific chromatin remodeling complex (nBAF complex). During neural development a switch from a stem/progenitor to a post-mitotic chromatin remodeling mechanism occurs as neurons exit the cell cycle and become committed to their adult state. The transition from proliferating neural stem/progenitor cells to post-mitotic neurons requires a switch in subunit composition of the npBAF and nBAF complexes. As neural progenitors exit mitosis and differentiate into neurons, npBAF complexes which contain ACTL6A/BAF53A and PHF10/BAF45A, are exchanged for homologous alternative ACTL6B/BAF53B and DPF1/BAF45B or DPF3/BAF45C subunits in neuron-specific complexes (nBAF). The npBAF complex is essential for the self-renewal/proliferative capacity of the multipotent neural stem cells. The nBAF complex along with CREST plays a role regulating the activity of genes essential for dendrite growth (By similarity).
Protein ENL (MLLT1, UniProt Q03111). Component of the super elongation complex (SEC), a complex required to increase the catalytic rate of RNA polymerase II transcription by suppressing transient pausing by the polymerase at multiple sites along the DNA.
Transcription activator BRG1 (SMARCA4, UniProt P51532), EC 3.6.4.-. Transcriptional coactivator cooperating with nuclear hormone receptors to potentiate transcriptional activation. Component of the CREST-BRG1 complex, a multiprotein complex that regulates promoter activation by orchestrating a calcium-dependent release of a repressor complex and a recruitment of an activator complex. In resting neurons, transcription of the c-FOS promoter is inhibited by BRG1-dependent recruitment of a phospho-RB1-HDAC repressor complex. Upon calcium influx, RB1 is dephosphorylated by calcineurin, which leads to release of the repressor complex. At the same time, there is increased recruitment of CREBBP to the promoter by a CREST-dependent mechanism, which leads to transcriptional activation. The CREST-BRG1 complex also binds to the NR2B promoter, and activity-dependent induction of NR2B expression involves a release of HDAC1 and recruitment of CREBBP. Belongs to the neural progenitors-specific chromatin remodeling complex (npBAF complex) and the neuron-specific chromatin remodeling complex (nBAF complex). During neural development a switch from a stem/progenitor to a post-mitotic chromatin remodeling mechanism occurs as neurons exit the cell cycle and become committed to their adult state. The transition from proliferating neural stem/progenitor cells to post-mitotic neurons requires a switch in subunit composition of the npBAF and nBAF complexes. As neural progenitors exit mitosis and differentiate into neurons, npBAF complexes which contain ACTL6A/BAF53A and PHF10/BAF45A, are exchanged for homologous alternative ACTL6B/BAF53B and DPF1/BAF45B or DPF3/BAF45C subunits in neuron-specific complexes (nBAF). The npBAF complex is essential for the self-renewal/proliferative capacity of the multipotent neural stem cells. The nBAF complex along with CREST plays a role regulating the activity of genes essential for dendrite growth. SMARCA4/BAF190A may promote neural stem cell self-renewal/proliferation by enhancing Notch-dependent proliferative signals, while concurrently making the neural stem cell insensitive to SHH-dependent differentiating cues (By similarity). Acts as a corepressor of ZEB1 to regulate E-cadherin transcription and is required for induction of epithelial-mesenchymal transition (EMT) by ZEB1.
SWI/SNF-related matrix-associated actin-dependent regulator of chromatin subfamily B member 1 (SMARCB1, UniProt Q12824). Core component of the BAF (hSWI/SNF) complex. This ATP-dependent chromatin-remodeling complex plays important roles in cell proliferation and differentiation, in cellular antiviral activities and inhibition of tumor formation. The BAF complex is able to create a stable, altered form of chromatin that constrains fewer negative supercoils than normal. This change in supercoiling would be due to the conversion of up to one-half of the nucleosomes on polynucleosomal arrays into asymmetric structures, termed altosomes, each composed of 2 histones octamers. Stimulates in vitro the remodeling activity of SMARCA4/BRG1/BAF190A. Involved in activation of CSF1 promoter. Belongs to the neural progenitors-specific chromatin remodeling complex (npBAF complex) and the neuron-specific chromatin remodeling complex (nBAF complex). During neural development a switch from a stem/progenitor to a post-mitotic chromatin remodeling mechanism occurs as neurons exit the cell cycle and become committed to their adult state. The transition from proliferating neural stem/progenitor cells to post-mitotic neurons requires a switch in subunit composition of the npBAF and nBAF complexes. As neural progenitors exit mitosis and differentiate into neurons, npBAF complexes which contain ACTL6A/BAF53A and PHF10/BAF45A, are exchanged for homologous alternative ACTL6B/BAF53B and DPF1/BAF45B or DPF3/BAF45C subunits in neuron-specific complexes (nBAF). The npBAF complex is essential for the self-renewal/proliferative capacity of the multipotent neural stem cells. The nBAF complex along with CREST plays a role regulating the activity of genes essential for dendrite growth (By similarity). Plays a key role in cell-cycle control and causes cell cycle arrest in G0/G1.
SWI/SNF complex subunit SMARCC1 (SMARCC1, UniProt Q92922). Involved in transcriptional activation and repression of select genes by chromatin remodeling (alteration of DNA-nucleosome topology). May stimulate the ATPase activity of the catalytic subunit of the complex. Belongs to the neural progenitors-specific chromatin remodeling complex (npBAF complex) and the neuron-specific chromatin remodeling complex (nBAF complex). During neural development a switch from a stem/progenitor to a post-mitotic chromatin remodeling mechanism occurs as neurons exit the cell cycle and become committed to their adult state. The transition from proliferating neural stem/progenitor cells to post-mitotic neurons requires a switch in subunit composition of the npBAF and nBAF complexes. As neural progenitors exit mitosis and differentiate into neurons, npBAF complexes which contain ACTL6A/BAF53A and PHF10/BAF45A, are exchanged for homologous alternative ACTL6B/BAF53B and DPF1/BAF45B or DPF3/BAF45C subunits in neuron-specific complexes (nBAF). The npBAF complex is essential for the self-renewal/proliferative capacity of the multipotent neural stem cells. The nBAF complex along with CREST plays a role regulating the activity of genes essential for dendrite growth (By similarity).
SWI/SNF complex subunit SMARCC2 (SMARCC2, UniProt Q8TAQ2). Involved in transcriptional activation and repression of select genes by chromatin remodeling (alteration of DNA-nucleosome topology). Can stimulate the ATPase activity of the catalytic subunit of these complexes. May be required for CoREST dependent repression of neuronal specific gene promoters in non-neuronal cells. Belongs to the neural progenitors-specific chromatin remodeling complex (npBAF complex) and the neuron-specific chromatin remodeling complex (nBAF complex). During neural development a switch from a stem/progenitor to a post-mitotic chromatin remodeling mechanism occurs as neurons exit the cell cycle and become committed to their adult state. The transition from proliferating neural stem/progenitor cells to post-mitotic neurons requires a switch in subunit composition of the npBAF and nBAF complexes. As neural progenitors exit mitosis and differentiate into neurons, npBAF complexes which contain ACTL6A/BAF53A and PHF10/BAF45A, are exchanged for homologous alternative ACTL6B/BAF53B and DPF1/BAF45B or DPF3/BAF45C subunits in neuron-specific complexes (nBAF). The npBAF complex is essential for the self-renewal/proliferative capacity of the multipotent neural stem cells. The nBAF complex along with CREST plays a role regulating the activity of genes essential for dendrite growth (By similarity).
SWI/SNF-related matrix-associated actin-dependent regulator of chromatin subfamily D member 1 (SMARCD1, UniProt Q96GM5). Involved in chromatin remodeling. Belongs to the neural progenitors-specific chromatin remodeling complex (npBAF complex) and the neuron-specific chromatin remodeling complex (nBAF complex). During neural development a switch from a stem/progenitor to a post-mitotic chromatin remodeling mechanism occurs as neurons exit the cell cycle and become committed to their adult state. The transition from proliferating neural stem/progenitor cells to post-mitotic neurons requires a switch in subunit composition of the npBAF and nBAF complexes. As neural progenitors exit mitosis and differentiate into neurons, npBAF complexes which contain ACTL6A/BAF53A and PHF10/BAF45A, are exchanged for homologous alternative ACTL6B/BAF53B and DPF1/BAF45B or DPF3/BAF45C subunits in neuron-specific complexes (nBAF). The npBAF complex is essential for the self-renewal/proliferative capacity of the multipotent neural stem cells. The nBAF complex along with CREST plays a role regulating the activity of genes essential for dendrite growth (By similarity). Has a strong influence on vitamin D-mediated transcriptional activity from an enhancer vitamin D receptor element (VDRE). May be a link between mammalian SWI-SNF-like chromatin remodeling complexes and the vitamin D receptor (VDR) heterodimer. Mediates critical interactions between nuclear receptors and the BRG1/SMARCA4 chromatin-remodeling complex for transactivation.
SWI/SNF-related matrix-associated actin-dependent regulator of chromatin subfamily D member 2 (SMARCD2, UniProt Q92925). Involved in transcriptional activation and repression of select genes by chromatin remodeling (alteration of DNA-nucleosome topology).
SWI/SNF-related matrix-associated actin-dependent regulator of chromatin subfamily E member 1 (SMARCE1, UniProt Q969G3). Involved in transcriptional activation and repression of select genes by chromatin remodeling (alteration of DNA-nucleosome topology). Belongs to the neural progenitors-specific chromatin remodeling complex (npBAF complex) and the neuron-specific chromatin remodeling complex (nBAF complex). During neural development a switch from a stem/progenitor to a post-mitotic chromatin remodeling mechanism occurs as neurons exit the cell cycle and become committed to their adult state. The transition from proliferating neural stem/progenitor cells to post-mitotic neurons requires a switch in subunit composition of the npBAF and nBAF complexes. As neural progenitors exit mitosis and differentiate into neurons, npBAF complexes which contain ACTL6A/BAF53A and PHF10/BAF45A, are exchanged for homologous alternative ACTL6B/BAF53B and DPF1/BAF45B or DPF3/BAF45C subunits in neuron-specific complexes (nBAF). The npBAF complex is essential for the self-renewal/proliferative capacity of the multipotent neural stem cells. The nBAF complex along with CREST plays a role regulating the activity of genes essential for dendrite growth (By similarity). Required for the coactivation of estrogen responsive promoters by Swi/Snf complexes and the SRC/p160 family of histone acetyltransferases (HATs). Also specifically interacts with the CoREST corepressor resulting in repression of neuronal specific gene promoters in non-neuronal cells.

Enzyme or complex: EBAFa complex